Reaction: Gibberellin A9 + O2 + NADPH = NADP(+) + 16alpha, 17-epoxy gibberellin A9 + H2O
Mass and charge balanced.
Compounds:
- Gibberellin A9 (MNXM1364193; keggC:C11863), C19H24O4, charge 0, SMILES C=C1C[C@]23C[C@H]1CC[C@H]2[C@@]12CCC[C@](C)(C(=O)O1)[C@H]2[C@@H]3C(=O)O
- O2 (MNXM735438; chebi:15379), O2, charge 0, SMILES O=O
- NADPH (MNXM738702; chebi:57783), C21H26N7O17P3, charge -4, SMILES NC(=O)C1=CN([C@@H]2O[C@H](COP(=O)([O-])OP(=O)([O-])OC[C@H]3O[C@@H](N4C=NC5=C4N=CN=C5N)[C@H](OP(=O)([O-])[O-])[C@@H]3O)[C@@H](O)[C@H]2O)C=CC1
- NADP(+) (MNXM5; chebi:58349), C21H25N7O17P3, charge -3, SMILES NC(=O)C1=CC=C[N+]([C@@H]2O[C@H](COP(=O)([O-])OP(=O)([O-])OC[C@H]3O[C@@H](N4C=NC5=C4N=CN=C5N)[C@H](OP(=O)([O-])[O-])[C@@H]3O)[C@@H](O)[C@H]2O)=C1
- 16alpha, 17-epoxy gibberellin A9 (MNXM741718; metacycM:CPD-12354), C19H23O5, charge -1, SMILES C[C@@]12CCC[C@@]3(OC1=O)[C@@H]1CC[C@@H]4C[C@]1(CC41CO1)[C@@H](C(=O)[O-])[C@@H]32
- H2O (WATER; mnx:WATER), H2O, charge 0, SMILES [H]O[H]

The same reaction in each source database:
- ModelSEED: NADPH + O2 + H+ + Gibberellin A9 = H2O + NADP + 16alpha, 17-epoxy GA9

Names: RXN-11388.c.metaexp.NADP_NADPH; RXN-11388.r.metaexp.NADP_NADPH
EC numbers: 1.14.-.-
Source identifiers: ModelSEED rxn37071, ModelSEED rxn37073
MetaNetX MNXR182164
